Relations of Homo sapiens PRKRA in Comparative Toxicogenomics Database, through Pathway Commons
This database curates links between chemicals and genes. Its gene-to-gene pairs are inferred by rule, often only because both genes are linked to the same chemical, so the cited papers may not show a direct effect.

PRKRA has its expression controlled by FGF2 [PMID 37664457].
PRKRA has its state changed by OGA.
PRKRA is affected by 17beta-estradiol [PMID 16202921]; 2,2',4,4'-Tetrabromodiphenyl ether [PMID 31675489]; 2,4,6-tribromophenol [PMID 31675489]; 2,4-dibromophenyl 2,4,6-tribromophenyl ether [PMID 31675489]; Arsenic [PMID 25304211]; Bisphenol B [PMID 34186270]; Delta(9)-tetrahydrocannabinol [PMID 16597638]; FR900359 [PMID 37730182]; N(alpha)-methyl-L-tryptophan [PMID 31054353]; aflatoxin B1 [PMID 27153756]; all-trans-retinoic acid [PMID 33167477]; benzo[a]pyrene [PMID 27901495]; bisphenol A [PMID 21786754, 30903817, 34186270]; bisphenol F [PMID 34186270]; cadmium atom [PMID 35301059]; caffeine [PMID 35688186]; copper(II) sulfate [PMID 19549813]; coumarin [PMID 35688186]; doxorubicin [PMID 29803840]; enzyme inhibitor [PMID 23301498]; hydrogen peroxide [PMID 18951874]; ivermectin [PMID 32959892]; paracetamol [PMID 21420995]; ribonucleotide; sodium arsenite [PMID 30528433].
PRKRA is affected by sunitinib [PMID 31533062]; theophylline [PMID 18951874]; valproic acid [PMID 17292431, 23179753, 25979313, 27188386, 29154799].